Particulate Matter (part 2 of 12)
Rattus norvegicus, Comparative Toxicogenomics Database, MeSH D052638

- [Air Pollutants results in increased abundance of Particulate Matter] which results in increased expression of BPIFB1 mRNA (PMID 28106813)
- [Air Pollutants results in increased abundance of [Particulate Matter co-treated with Ozone]] which results in increased expression of BRCA2 mRNA (PMID 36423397)
- [Ovalbumin affects the susceptibility to Particulate Matter] which results in decreased expression of BRMS1L mRNA (PMID 19176365)
- [dan-shen root extract co-treated with Andrographis paniculata extract] inhibits the reaction [[Oxygen deficiency co-treated with Blood Glucose deficiency co-treated with Particulate Matter] results in decreased expression of BST2 mRNA] (PMID 33729688)
- [Oxygen deficiency co-treated with Blood Glucose deficiency co-treated with Particulate Matter] results in decreased expression of BST2 mRNA (PMID 33729688)
- [dan-shen root extract co-treated with Andrographis paniculata extract] inhibits the reaction [[Oxygen deficiency co-treated with Blood Glucose deficiency co-treated with Particulate Matter] results in decreased expression of BUB1 mRNA] (PMID 33729688)
- [Oxygen deficiency co-treated with Blood Glucose deficiency co-treated with Particulate Matter] results in decreased expression of BUB1 mRNA (PMID 33729688)
- [dan-shen root extract co-treated with Andrographis paniculata extract] inhibits the reaction [[Oxygen deficiency co-treated with Blood Glucose deficiency co-treated with Particulate Matter] results in decreased expression of BUB1B mRNA] (PMID 33729688)
- [Oxygen deficiency co-treated with Blood Glucose deficiency co-treated with Particulate Matter] results in decreased expression of BUB1B mRNA (PMID 33729688)
- [Air Pollutants results in increased abundance of Particulate Matter] which results in decreased expression of C10H16ORF89 mRNA (PMID 28106813)
- [Oxygen deficiency co-treated with Blood Glucose deficiency co-treated with Particulate Matter] results in increased expression of C11H21ORF91 mRNA (PMID 33729688)
- [Oxygen deficiency co-treated with Blood Glucose deficiency co-treated with Particulate Matter] results in decreased expression of C16H10ORF71 mRNA (PMID 33729688)
- [Oxygen deficiency co-treated with Blood Glucose deficiency co-treated with Particulate Matter] results in decreased expression of C1QTNF7 mRNA (PMID 33729688)
- [Oxygen deficiency co-treated with Blood Glucose deficiency co-treated with Particulate Matter] results in decreased expression of C1R mRNA (PMID 33729688)
- [Oxygen deficiency co-treated with Blood Glucose deficiency co-treated with Particulate Matter] results in decreased expression of C1S mRNA (PMID 33729688)
- [Oxygen deficiency co-treated with Blood Glucose deficiency co-treated with Particulate Matter] results in increased expression of C3H11ORF96 mRNA (PMID 33729688)
- [Oxygen deficiency co-treated with Blood Glucose deficiency co-treated with Particulate Matter] results in decreased expression of C4A mRNA (PMID 33729688)
- [Ovalbumin affects the susceptibility to Particulate Matter] which results in decreased expression of C4BPA mRNA (PMID 19176365)
- [Ovalbumin affects the susceptibility to Particulate Matter] which results in decreased expression of C5 mRNA (PMID 19176365)
- [Oxygen deficiency co-treated with Blood Glucose deficiency co-treated with Particulate Matter] results in increased expression of C5AR1 mRNA (PMID 33729688)
- [Air Pollutants results in increased abundance of Particulate Matter] which results in decreased expression of C5AR2 mRNA (PMID 28106813)
- [Air Pollutants results in increased abundance of Particulate Matter] which results in decreased expression of C6 mRNA (PMID 28106813)
- [Air Pollutants results in increased abundance of Particulate Matter] which results in increased expression of C9 mRNA (PMID 28106813)
- [Air Pollutants results in increased abundance of Particulate Matter] which results in decreased expression of CABLES1 mRNA (PMID 28106813)
- [Oxygen deficiency co-treated with Blood Glucose deficiency co-treated with Particulate Matter] results in decreased expression of CACNA1C mRNA (PMID 33729688)
- [Air Pollutants results in increased abundance of Particulate Matter] which results in decreased expression of CACNA1H mRNA (PMID 28106813)
- [Oxygen deficiency co-treated with Blood Glucose deficiency co-treated with Particulate Matter] results in increased expression of CACNA1I mRNA (PMID 33729688)
- [Oxygen deficiency co-treated with Blood Glucose deficiency co-treated with Particulate Matter] results in increased expression of CAMK2B mRNA (PMID 33729688)
- [Oxygen deficiency co-treated with Blood Glucose deficiency co-treated with Particulate Matter] results in increased expression of CAMP mRNA (PMID 33729688)
- [Oxygen deficiency co-treated with Blood Glucose deficiency co-treated with Particulate Matter] results in decreased expression of CAPN6 mRNA (PMID 33729688)
- [Oxygen deficiency co-treated with Blood Glucose deficiency co-treated with Particulate Matter] results in increased expression of CAR12 mRNA (PMID 33729688)
- [Air Pollutants results in increased abundance of Particulate Matter] which results in increased expression of CAR3 mRNA (PMID 28106813)
- [Air Pollutants results in increased abundance of Particulate Matter] which results in decreased expression of CAR4 mRNA (PMID 33194559)
- [Ovalbumin affects the susceptibility to Particulate Matter] which results in decreased expression of CAR8 mRNA (PMID 19176365)
- [Oxygen deficiency co-treated with Blood Glucose deficiency co-treated with Particulate Matter] results in increased expression of CARMIL2 mRNA (PMID 33729688)
- 2-(4-morpholinyl)-8-phenyl-4H-1-benzopyran-4-one inhibits the reaction [peiminine inhibits the reaction [Particulate Matter results in increased cleavage of CASP1 protein]] (PMID 36898572)
- [dan-shen root extract co-treated with Andrographis paniculata extract] inhibits the reaction [[Oxygen deficiency co-treated with Blood Glucose deficiency co-treated with Particulate Matter] results in increased expression of CASP1 mRNA] (PMID 33729688)
- [dan-shen root extract co-treated with Andrographis paniculata extract] inhibits the reaction [[Oxygen deficiency co-treated with Blood Glucose deficiency co-treated with Particulate Matter] results in increased expression of CASP1 protein] (PMID 33729688)
- N-(1,2,3,5,6,7-hexahydro-S-indacen-4-ylcarbamoyl)-4-(2-hydroxy-2-propanyl)-2-furansulfonamide inhibits the reaction [Particulate Matter results in increased expression of CASP1 protein] (PMID 38237716)
- Nigericin inhibits the reaction [peiminine inhibits the reaction [Particulate Matter results in increased cleavage of CASP1 protein]] (PMID 36898572)
- [Oxygen deficiency co-treated with Blood Glucose deficiency co-treated with Particulate Matter] results in increased expression of CASP1 mRNA (PMID 33729688)
- [Oxygen deficiency co-treated with Blood Glucose deficiency co-treated with Particulate Matter] results in increased expression of CASP1 protein (PMID 33729688)
- peiminine inhibits the reaction [Particulate Matter results in increased cleavage of CASP1 protein] (PMID 36898572)
- 1,2-bis(2-aminophenoxy)ethane N,N,N',N'-tetraacetic acid acetoxymethyl ester inhibits the reaction [Particulate Matter results in increased cleavage of CASP3 protein] (PMID 38777097)
- 2-(2-amino-3-methoxyphenyl)-4H-1-benzopyran-4-one promotes the reaction [Particulate Matter results in increased cleavage of CASP3 protein] (PMID 26472149)
- Fenitrothion promotes the reaction [[Vehicle Emissions results in increased abundance of Particulate Matter] which results in increased expression of CASP3 mRNA] (PMID 33393722)
- [Particulate Matter co-treated with Rotenone] results in increased cleavage of CASP3 protein (PMID 33823232)
- Plant Preparations inhibits the reaction [Fenitrothion promotes the reaction [[Vehicle Emissions results in increased abundance of Particulate Matter] which results in increased expression of CASP3 mRNA]] (PMID 33393722)
- Plant Preparations inhibits the reaction [[Vehicle Emissions results in increased abundance of Particulate Matter] promotes the reaction [Fenitrothion results in increased expression of CASP3 mRNA]] (PMID 33393722)
- Plant Preparations inhibits the reaction [[Vehicle Emissions results in increased abundance of Particulate Matter] which results in increased expression of CASP3 mRNA] (PMID 33393722)
- RGS2 protein inhibits the reaction [Particulate Matter results in increased cleavage of CASP3 protein] (PMID 38777097)
- Sirolimus inhibits the reaction [[Particulate Matter co-treated with Rotenone] results in increased cleavage of CASP3 protein] (PMID 33823232)
- [Vehicle Emissions results in increased abundance of Particulate Matter] promotes the reaction [Fenitrothion results in increased expression of CASP3 mRNA] (PMID 33393722)
- [Vehicle Emissions results in increased abundance of Particulate Matter] which results in increased expression of CASP3 mRNA (PMID 33393722)
- Fenitrothion promotes the reaction [[Vehicle Emissions results in increased abundance of Particulate Matter] which results in increased expression of CASP9 mRNA] (PMID 33393722)
- pifithrin inhibits the reaction [Particulate Matter results in increased activity of CASP9 protein] (PMID 16946128)
- Plant Preparations inhibits the reaction [Fenitrothion promotes the reaction [[Vehicle Emissions results in increased abundance of Particulate Matter] which results in increased expression of CASP9 mRNA]] (PMID 33393722)
- Plant Preparations inhibits the reaction [[Vehicle Emissions results in increased abundance of Particulate Matter] promotes the reaction [Fenitrothion results in increased expression of CASP9 mRNA]] (PMID 33393722)
- Plant Preparations inhibits the reaction [[Vehicle Emissions results in increased abundance of Particulate Matter] which results in increased expression of CASP9 mRNA] (PMID 33393722)
- [Vehicle Emissions results in increased abundance of Particulate Matter] promotes the reaction [Fenitrothion results in increased expression of CASP9 mRNA] (PMID 33393722)
- [Vehicle Emissions results in increased abundance of Particulate Matter] which results in increased expression of CASP9 mRNA (PMID 33393722)
- CAT protein inhibits the reaction [Particulate Matter affects the localization of OCLN protein] (PMID 21122029)
- CAT protein inhibits the reaction [Particulate Matter results in increased phosphorylation of MAPK1 protein] (PMID 26472149)
- CAT protein inhibits the reaction [Particulate Matter results in increased phosphorylation of MAPK3 protein] (PMID 26472149)
- Fenitrothion promotes the reaction [[Vehicle Emissions results in increased abundance of Particulate Matter] which results in decreased activity of CAT protein] (PMID 33393722)
- Plant Preparations inhibits the reaction [Fenitrothion promotes the reaction [[Vehicle Emissions results in increased abundance of Particulate Matter] which results in decreased activity of CAT protein]] (PMID 33393722)
- Plant Preparations inhibits the reaction [[Vehicle Emissions results in increased abundance of Particulate Matter] promotes the reaction [Fenitrothion results in decreased activity of CAT protein]] (PMID 33393722)
- Plant Preparations inhibits the reaction [[Vehicle Emissions results in increased abundance of Particulate Matter] which results in decreased activity of CAT protein] (PMID 33393722)
- Quercetin inhibits the reaction [[Vehicle Emissions results in increased abundance of Particulate Matter] which results in decreased activity of CAT protein] (PMID 34751495)
- [Vehicle Emissions results in increased abundance of Particulate Matter] promotes the reaction [Fenitrothion results in decreased activity of CAT protein] (PMID 33393722)
- [Vehicle Emissions results in increased abundance of Particulate Matter] which results in decreased activity of CAT protein (PMID 33393722, 34751495)
- [Air Pollutants results in increased abundance of Particulate Matter] which results in increased expression of CAV3 mRNA (PMID 28106813)
- [Oxygen deficiency co-treated with Blood Glucose deficiency co-treated with Particulate Matter] results in increased expression of CBARP mRNA (PMID 33729688)
- [Air Pollutants results in increased abundance of Particulate Matter] which results in decreased expression of CCDC129 mRNA (PMID 28106813)
- [Oxygen deficiency co-treated with Blood Glucose deficiency co-treated with Particulate Matter] results in increased expression of CCDC180 mRNA (PMID 33729688)
- [Air Pollutants results in increased abundance of Particulate Matter] which results in decreased expression of CCDC6 mRNA (PMID 28106813)
- [Oxygen deficiency co-treated with Blood Glucose deficiency co-treated with Particulate Matter] results in decreased expression of CCDC68 mRNA (PMID 33729688)
- [Air Pollutants results in increased abundance of Particulate Matter] which results in decreased expression of CCDC9B mRNA (PMID 28106813)
- [Air Pollutants results in increased abundance of Particulate Matter] which results in increased expression of CCL19 mRNA (PMID 28106813)
- [Air Pollutants results in increased abundance of Particulate Matter] which results in increased expression of CCL2 mRNA (PMID 28106813)
- alpha-Linolenic Acid inhibits the reaction [Particulate Matter promotes the reaction [[Cholesterol, Dietary co-treated with NG-Nitroarginine Methyl Ester] results in increased expression of CCL2 mRNA]] (PMID 29423081)
- alpha-Linolenic Acid inhibits the reaction [Particulate Matter promotes the reaction [[Cholesterol, Dietary co-treated with NG-Nitroarginine Methyl Ester] results in increased expression of CCL2 protein]] (PMID 29423081)
- [dan-shen root extract co-treated with Andrographis paniculata extract] inhibits the reaction [[Oxygen deficiency co-treated with Blood Glucose deficiency co-treated with Particulate Matter] results in increased expression of and results in increased secretion of CCL2 protein] (PMID 33729688)
- [Oxygen deficiency co-treated with Blood Glucose deficiency co-treated with Particulate Matter] results in increased expression of and results in increased secretion of CCL2 protein (PMID 33729688)
- [Oxygen deficiency co-treated with Blood Glucose deficiency co-treated with Particulate Matter] results in increased expression of CCL2 mRNA (PMID 33729688)
- [Ozone co-treated with Particulate Matter] results in increased expression of CCL2 mRNA (PMID 23805001)
- [Particulate Matter co-treated with Ozone] promotes the reaction [Fructose results in increased expression of CCL2 mRNA] (PMID 23968387)
- Particulate Matter inhibits the reaction [alpha-Linolenic Acid inhibits the reaction [[Cholesterol, Dietary co-treated with NG-Nitroarginine Methyl Ester] results in increased expression of CCL2 protein]] (PMID 29423081)
- Particulate Matter promotes the reaction [[Cholesterol, Dietary co-treated with NG-Nitroarginine Methyl Ester] results in increased expression of CCL2 mRNA] (PMID 29423081)
- Particulate Matter promotes the reaction [[Cholesterol, Dietary co-treated with NG-Nitroarginine Methyl Ester] results in increased expression of CCL2 protein] (PMID 29423081)
- Particulate Matter promotes the reaction [Fructose results in increased expression of CCL2 mRNA] (PMID 23968387)
- [Air Pollutants results in increased abundance of Particulate Matter] which results in increased expression of CCL20 mRNA (PMID 28106813)
- [Oxygen deficiency co-treated with Blood Glucose deficiency co-treated with Particulate Matter] results in increased expression of CCL20 mRNA (PMID 33729688)
- [Oxygen deficiency co-treated with Blood Glucose deficiency co-treated with Particulate Matter] results in decreased expression of CCL21 mRNA (PMID 33729688)
- [Oxygen deficiency co-treated with Blood Glucose deficiency co-treated with Particulate Matter] results in increased expression of CCL24 mRNA (PMID 33729688)
- [Oxygen deficiency co-treated with Blood Glucose deficiency co-treated with Particulate Matter] results in increased expression of CCL3 mRNA (PMID 33729688)
- [Oxygen deficiency co-treated with Blood Glucose deficiency co-treated with Particulate Matter] results in increased expression of CCL6 mRNA (PMID 33729688)
- [Oxygen deficiency co-treated with Blood Glucose deficiency co-treated with Particulate Matter] results in increased expression of CCN1 mRNA (PMID 33729688)
- [Oxygen deficiency co-treated with Blood Glucose deficiency co-treated with Particulate Matter] results in increased expression of CCN2 mRNA (PMID 33729688)
- [dan-shen root extract co-treated with Andrographis paniculata extract] inhibits the reaction [[Oxygen deficiency co-treated with Blood Glucose deficiency co-treated with Particulate Matter] results in decreased expression of CCNA2 mRNA] (PMID 33729688)
- [Oxygen deficiency co-treated with Blood Glucose deficiency co-treated with Particulate Matter] results in decreased expression of CCNA2 mRNA (PMID 33729688)
- [dan-shen root extract co-treated with Andrographis paniculata extract] inhibits the reaction [[Oxygen deficiency co-treated with Blood Glucose deficiency co-treated with Particulate Matter] results in decreased expression of CCNB1 mRNA] (PMID 33729688)
- [Oxygen deficiency co-treated with Blood Glucose deficiency co-treated with Particulate Matter] results in decreased expression of CCNB1 mRNA (PMID 33729688)
- [Oxygen deficiency co-treated with Blood Glucose deficiency co-treated with Particulate Matter] results in increased expression of CCNJL mRNA (PMID 33729688)
- [Oxygen deficiency co-treated with Blood Glucose deficiency co-treated with Particulate Matter] results in increased expression of CCR1 mRNA (PMID 33729688)
- [Air Pollutants results in increased abundance of Particulate Matter] which results in increased expression of CCR6 mRNA (PMID 28106813)
- [Oxygen deficiency co-treated with Blood Glucose deficiency co-treated with Particulate Matter] results in increased expression of CD101 mRNA (PMID 33729688)
- [Oxygen deficiency co-treated with Blood Glucose deficiency co-treated with Particulate Matter] results in increased expression of CD14 mRNA (PMID 33729688)
- [Air Pollutants results in increased abundance of Particulate Matter] which results in increased expression of CD177 mRNA (PMID 28106813)
- [Oxygen deficiency co-treated with Blood Glucose deficiency co-treated with Particulate Matter] results in increased expression of CD200R1 mRNA (PMID 33729688)
- [Air Pollutants results in increased abundance of Particulate Matter] which results in decreased expression of CD300C2 mRNA (PMID 28106813)
- [Oxygen deficiency co-treated with Blood Glucose deficiency co-treated with Particulate Matter] results in increased expression of CD300LB mRNA (PMID 33729688)
- [Air Pollutants results in increased abundance of Particulate Matter] which results in decreased expression of CD300LG mRNA (PMID 28106813)
- [Air Pollutants results in increased abundance of Particulate Matter] which results in decreased expression of CD33 mRNA (PMID 28106813)
- [Cholecalciferol co-treated with Dietary Fats co-treated with Particulate Matter] results in increased expression of CD36 mRNA (PMID 36603807)
- hydroxysafflor yellow A inhibits the reaction [2-chloro-5-nitrobenzanilide promotes the reaction [Particulate Matter results in increased expression of CD40 protein]] (PMID 24192212)
- 2-chloro-5-nitrobenzanilide promotes the reaction [Particulate Matter results in increased expression of CD40LG protein] (PMID 24192212)
- hydroxysafflor yellow A inhibits the reaction [2-chloro-5-nitrobenzanilide promotes the reaction [Particulate Matter results in increased expression of CD40LG protein]] (PMID 24192212)
- hydroxysafflor yellow A inhibits the reaction [Particulate Matter results in increased expression of CD40LG protein] (PMID 24192212)
- [Oxygen deficiency co-treated with Blood Glucose deficiency co-treated with Particulate Matter] results in increased expression of CD44 mRNA (PMID 33729688)
- [Oxygen deficiency co-treated with Blood Glucose deficiency co-treated with Particulate Matter] results in increased expression of CD5 mRNA (PMID 33729688)
- [Air Pollutants results in increased abundance of Particulate Matter] which results in decreased expression of CD52 mRNA (PMID 28106813)
- [Oxygen deficiency co-treated with Blood Glucose deficiency co-treated with Particulate Matter] results in increased expression of CD53 mRNA (PMID 33729688)
- [Oxygen deficiency co-treated with Blood Glucose deficiency co-treated with Particulate Matter] results in increased expression of CD80 mRNA (PMID 33729688)
- [dan-shen root extract co-treated with Andrographis paniculata extract] inhibits the reaction [[Oxygen deficiency co-treated with Blood Glucose deficiency co-treated with Particulate Matter] results in decreased expression of CD8A mRNA] (PMID 33729688)
- [Oxygen deficiency co-treated with Blood Glucose deficiency co-treated with Particulate Matter] results in decreased expression of CD8A mRNA (PMID 33729688)
- [Oxygen deficiency co-treated with Blood Glucose deficiency co-treated with Particulate Matter] results in increased expression of CD93 mRNA (PMID 33729688)
- [Oxygen deficiency co-treated with Blood Glucose deficiency co-treated with Particulate Matter] results in increased expression of CDA mRNA (PMID 33729688)
- [dan-shen root extract co-treated with Andrographis paniculata extract] inhibits the reaction [[Oxygen deficiency co-treated with Blood Glucose deficiency co-treated with Particulate Matter] results in decreased expression of CDC20 mRNA] (PMID 33729688)
- [Oxygen deficiency co-treated with Blood Glucose deficiency co-treated with Particulate Matter] results in decreased expression of CDC20 mRNA (PMID 33729688)
- [Air Pollutants results in increased abundance of Particulate Matter] which results in decreased expression of CDC25B mRNA (PMID 28106813)
- [dan-shen root extract co-treated with Andrographis paniculata extract] inhibits the reaction [[Oxygen deficiency co-treated with Blood Glucose deficiency co-treated with Particulate Matter] results in decreased expression of CDC45 mRNA] (PMID 33729688)
- [Oxygen deficiency co-treated with Blood Glucose deficiency co-treated with Particulate Matter] results in decreased expression of CDC45 mRNA (PMID 33729688)
- [dan-shen root extract co-treated with Andrographis paniculata extract] inhibits the reaction [[Oxygen deficiency co-treated with Blood Glucose deficiency co-treated with Particulate Matter] results in decreased expression of CDCA2 mRNA] (PMID 33729688)
- [Oxygen deficiency co-treated with Blood Glucose deficiency co-treated with Particulate Matter] results in decreased expression of CDCA2 mRNA (PMID 33729688)
- [Air Pollutants co-treated with Particulate Matter deficiency] results in decreased expression of CDH1 protein (PMID 34852269)
- [Air Pollutants results in increased abundance of Particulate Matter] which results in decreased expression of CDH1 protein (PMID 34852269)
- Poly G inhibits the reaction [Particulate Matter results in decreased expression of CDH1 mRNA] (PMID 30391304)
- Poly G inhibits the reaction [Particulate Matter results in decreased expression of CDH1 protein] (PMID 30391304)
- [Particulate Matter co-treated with Ovalbumin] results in increased expression of CDH11 mRNA (PMID 19176365)
- [Oxygen deficiency co-treated with Blood Glucose deficiency co-treated with Particulate Matter] results in decreased expression of CDH20 mRNA (PMID 33729688)
- [Air Pollutants results in increased abundance of Particulate Matter] which results in increased expression of CDH26 mRNA (PMID 28106813)
- [dan-shen root extract co-treated with Andrographis paniculata extract] inhibits the reaction [[Oxygen deficiency co-treated with Blood Glucose deficiency co-treated with Particulate Matter] results in decreased expression of CDK1 mRNA] (PMID 33729688)
- [Oxygen deficiency co-treated with Blood Glucose deficiency co-treated with Particulate Matter] results in decreased expression of CDK1 mRNA (PMID 33729688)
- Fenitrothion promotes the reaction [[Vehicle Emissions results in increased abundance of Particulate Matter] which results in increased expression of CDKN1A mRNA] (PMID 33393722)
- Plant Preparations inhibits the reaction [Fenitrothion promotes the reaction [[Vehicle Emissions results in increased abundance of Particulate Matter] which results in increased expression of CDKN1A mRNA]] (PMID 33393722)
- Plant Preparations inhibits the reaction [[Vehicle Emissions results in increased abundance of Particulate Matter] promotes the reaction [Fenitrothion results in increased expression of CDKN1A mRNA]] (PMID 33393722)
- Plant Preparations inhibits the reaction [[Vehicle Emissions results in increased abundance of Particulate Matter] which results in increased expression of CDKN1A mRNA] (PMID 33393722)
- [Vehicle Emissions results in increased abundance of Particulate Matter] promotes the reaction [Fenitrothion results in increased expression of CDKN1A mRNA] (PMID 33393722)
- [Vehicle Emissions results in increased abundance of Particulate Matter] which results in increased expression of CDKN1A mRNA (PMID 33393722)
- [Vehicle Emissions results in increased abundance of Particulate Matter] which results in increased methylation of CDKN2A gene (PMID 26778509)
- [Air Pollutants results in increased abundance of Particulate Matter] which affects the expression of CEACAM11 mRNA (PMID 28106813)
- [Air Pollutants results in increased abundance of Particulate Matter] which affects the expression of CEACAM12 mRNA (PMID 28106813)
- [Oxygen deficiency co-treated with Blood Glucose deficiency co-treated with Particulate Matter] results in decreased expression of CELSR1 mRNA (PMID 33729688)
- [Oxygen deficiency co-treated with Blood Glucose deficiency co-treated with Particulate Matter] results in increased expression of CEMIP2 mRNA (PMID 33729688)
- [dan-shen root extract co-treated with Andrographis paniculata extract] inhibits the reaction [[Oxygen deficiency co-treated with Blood Glucose deficiency co-treated with Particulate Matter] results in decreased expression of CENPE mRNA] (PMID 33729688)
- [Oxygen deficiency co-treated with Blood Glucose deficiency co-treated with Particulate Matter] results in decreased expression of CENPE mRNA (PMID 33729688)
- [dan-shen root extract co-treated with Andrographis paniculata extract] inhibits the reaction [[Oxygen deficiency co-treated with Blood Glucose deficiency co-treated with Particulate Matter] results in decreased expression of CENPF mRNA] (PMID 33729688)
- [Oxygen deficiency co-treated with Blood Glucose deficiency co-treated with Particulate Matter] results in decreased expression of CENPF mRNA (PMID 33729688)
- [dan-shen root extract co-treated with Andrographis paniculata extract] inhibits the reaction [[Oxygen deficiency co-treated with Blood Glucose deficiency co-treated with Particulate Matter] results in decreased expression of CEP55 mRNA] (PMID 33729688)
- [Oxygen deficiency co-treated with Blood Glucose deficiency co-treated with Particulate Matter] results in decreased expression of CEP55 mRNA (PMID 33729688)
- [dan-shen root extract co-treated with Andrographis paniculata extract] inhibits the reaction [[Oxygen deficiency co-treated with Blood Glucose deficiency co-treated with Particulate Matter] results in decreased expression of CES2A mRNA] (PMID 33729688)
- [Oxygen deficiency co-treated with Blood Glucose deficiency co-treated with Particulate Matter] results in decreased expression of CES2A mRNA (PMID 33729688)
- [Oxygen deficiency co-treated with Blood Glucose deficiency co-treated with Particulate Matter] results in increased expression of CFAP157 mRNA (PMID 33729688)
- [Air Pollutants results in increased abundance of Particulate Matter] which results in increased expression of CFAP161 mRNA (PMID 28106813)
- [Air Pollutants results in increased abundance of Particulate Matter] which results in increased expression of CFI mRNA (PMID 28106813)
- [Ovalbumin affects the susceptibility to Particulate Matter] which results in decreased expression of CFI mRNA (PMID 19176365)
- [Air Pollutants results in increased abundance of Particulate Matter] which results in decreased expression of CGM4 mRNA (PMID 28106813)
- [Ovalbumin affects the susceptibility to Particulate Matter] which results in decreased expression of CHI3L1 mRNA (PMID 19176365)
- [Oxygen deficiency co-treated with Blood Glucose deficiency co-treated with Particulate Matter] results in increased expression of CHI3L1 mRNA (PMID 33729688)
- [Air Pollutants results in increased abundance of Particulate Matter] which results in increased expression of CHODL mRNA (PMID 28106813)
- [dan-shen root extract co-treated with Andrographis paniculata extract] inhibits the reaction [[Oxygen deficiency co-treated with Blood Glucose deficiency co-treated with Particulate Matter] results in decreased expression of CHRDL1 mRNA] (PMID 33729688)
- [Oxygen deficiency co-treated with Blood Glucose deficiency co-treated with Particulate Matter] results in decreased expression of CHRDL1 mRNA (PMID 33729688)
- [Oxygen deficiency co-treated with Blood Glucose deficiency co-treated with Particulate Matter] results in increased expression of CHRDL2 mRNA (PMID 33729688)
- [Air Pollutants results in increased abundance of Particulate Matter] which results in increased expression of CHRM3 mRNA (PMID 39019094)
- [Air Pollutants results in increased abundance of Particulate Matter] which results in increased expression of CHRM3 protein (PMID 39019094)
- SB 203580 inhibits the reaction [Particulate Matter results in increased expression of CHRM3 mRNA] (PMID 26916448)
